Pathway figure: Roles of IL-6-gp130 Signaling in Vascular Inflammation
Paper: Roles of IL-6-gp130 Signaling in Vascular Inflammation. Tieying Hou, et al. Curr Cardiol Rev. 2008 Aug;4(3):179-192. PMC2780819, Fig. (3)
Possible Homo sapiens genes, matched automatically to the figure's text: STAT5B, SOCS3, EP300, JAK1, STAT6, PTPN11, STAT2, OPN1LW, IL6, STAT4, STAT1, STAT5A, STAT3

Caption: Negative regulation of the JAK-STAT pathway. Shown are the major negative autoregulatory pathways of IL-6 induced STAT3 signaling. IL-6 activated STAT3 both engages the suppressor of cytokine signaling (SOCS3) gene, inducing its expression and recruits SOC3 to gp130 where it subsequently terminates STAT3 activation via JAK1 inactivation. SHP2 phosphatase activity also inactivates gp130 and JAKs.
